pxdn (ZFIN:ZDB-GENE-140415-2)
GO-CAM causal activity model. Organism: Danio rerio.

Annotated activities:
- pxdn acts causally upstream of or within basement membrane assembly [PMID 24344311]